MNXR119947: reaction in the MetaNetX namespace

Reaction: S-adenosyl-L-homocysteine + mono(methylsulfanyl)gliotoxin + H(+) = S-adenosyl-L-methionine + dithiolgliotoxin
Mass and charge balanced.
Compounds:
- S-adenosyl-L-homocysteine (MNXM1102167; chebi:57856), C14H20N6O5S, charge 0, SMILES NC1=NC=NC2=C1N=CN2[C@@H]1O[C@H](CSCC[C@H]([NH3+])C(=O)[O-])[C@@H](O)[C@H]1O
- mono(methylsulfanyl)gliotoxin (MNXM148356; metacycM:CPD-17455), C14H18N2O4S2, charge 0, SMILES CS[C@@]12CC3=CC=C[C@H](O)[C@H]3N1C(=O)[C@](S)(CO)N(C)C2=O
- H(+) (MNXM1; mnx:PROTON), H, charge 1, SMILES [H+]
- S-adenosyl-L-methionine (MNXM1363767; chebi:59789), C15H23N6O5S, charge 1, SMILES C[S+](CC[C@H]([NH3+])C(=O)[O-])C[C@H]1O[C@@H](N2C=NC3=C2N=CN=C3N)[C@H](O)[C@@H]1O
- dithiolgliotoxin (MNXM148226; metacycM:CPD-17453), C13H16N2O4S2, charge 0, SMILES CN1C(=O)[C@]2(S)CC3=CC=C[C@H](O)[C@H]3N2C(=O)[C@]1(S)CO
EC numbers: 2.1.1

The same reaction in each source database:
- MetaCyc RXN-16211: S-adenosyl-L-methionine + dithiolgliotoxin => mono(methylsulfanyl)gliotoxin + S-adenosyl-L-homocysteine + H+
- ModelSEED rxn45135: S-Adenosyl-L-methionine + dithiogliotoxin = S-Adenosyl-homocysteine + H+ + MmGT
